MCAM (Homo sapiens): relations recorded in Comparative Toxicogenomics Database
This database curates links between chemicals and genes. Its gene-to-gene pairs are inferred by rule, often only because both genes are linked to the same chemical, so the cited papers may not show a direct effect.

MCAM has its expression controlled by INS [PMID 28628672]; NOG [PMID 27188386]; PPARA [PMID 19710929]; TGFB1 [PMID 30165855].
MCAM is affected by 17beta-estradiol [PMID 19167446, 20068009, 30165855]; 2,2',4,4'-Tetrabromodiphenyl ether [PMID 31675489]; 2,4,6-tribromophenol [PMID 31675489]; 2,4-dibromophenyl 2,4,6-tribromophenyl ether [PMID 31675489]; 3,3',5,5'-tetrabromobisphenol A [PMID 31675489]; 3-isobutyl-1-methyl-7H-xanthine [PMID 28628672]; 4,4'-sulfonyldiphenol [PMID 34186270]; Bisphenol B [PMID 34186270]; CGP 52608 [PMID 28238834]; Copper [PMID 20971185]; Dasatinib [PMID 20579391]; Enterolactone [PMID 19167446]; FR900359 [PMID 37730182]; N(alpha)-methyl-L-tryptophan [PMID 31054353]; N-methyl-N'-nitro-N-nitrosoguanidine [PMID 12634122, 12773770]; Phosphorus [PMID 17715259]; Resveratrol [PMID 19167446, 25888808]; S-(1,2-dichlorovinyl)-L-cysteine [PMID 35811015]; Vitamin E [PMID 19244175]; acetylsalicylic acid [PMID 15456535]; acrylamide [PMID 32763439]; aflatoxin B1 [PMID 21641981, 27153756, 30157460]; aldehyde [PMID 25014914]; amiodarone [PMID 19774075]; aristolochic acid A [PMID 33212167].
MCAM is affected by arsenite(3-) [PMID 23974009]; benzo[a]pyrene [PMID 27901495]; bisphenol A [PMID 31675489, 34186270]; bisphenol F [PMID 34186270]; butanal [PMID 26079696]; cadmium atom [PMID 29741670]; carbamazepine [PMID 25979313]; cisplatin [PMID 22023808, 27392435]; copper(II) sulfate [PMID 19549813]; coumestrol [PMID 19167446]; cyclosporin A [PMID 27989131]; decabromodiphenyl ether [PMID 31675489]; dexamethasone [PMID 28628672]; disodium selenite [PMID 18175754]; dorsomorphin [PMID 27188386]; doxorubicin [PMID 29803840, 30031762]; entinostat [PMID 27188386]; geldanamycin [PMID 26705709]; haloperidol [PMID 34122009]; indometacin [PMID 28628672]; ivermectin [PMID 32959892]; lipopolysaccharide [PMID 35811015, 35953652]; ozone [PMID 31476115]; paracetamol [PMID 22230336, 33387578]; pentanal [PMID 26079696].
MCAM is affected by phenylmercury acetate [PMID 26272509, 27188386]; pirinixic acid [PMID 19710929]; piroxicam [PMID 21858171]; potassium dichromate [PMID 23718831]; propanal [PMID 26079696]; rotenone [PMID 29955902]; sevoflurane [PMID 35953652]; sodium arsenite [PMID 22714537]; temozolomide [PMID 31758290]; tert-butyl hydroperoxide [PMID 15336504]; triadimefon [PMID 26705709]; triclosan [PMID 30510588]; valproic acid [PMID 19136453, 23179753, 24935251, 25979313, 27188386, 28001369 and 1 more].
MCAM is in a complex with RORA.